Organism: Corynebacterium urealyticum (strain ATCC 43042 / DSM 7109)

Member: Serine hydroxymethyltransferase, gene glyA (cu0604), UniProt B1VFM5, EC 2.1.2.1
  (6R)-5,10-methylene-5,6,7,8-tetrahydrofolate + glycine + H2O = (6S)-5,6,7,8-tetrahydrofolate + L-serine [RHEA:15481]
  Cofactors: pyridoxal 5'-phosphate
  Location: Cytoplasm
  Function: Catalyzes the reversible interconversion of serine and glycine with tetrahydrofolate (THF) serving as the one-carbon carrier. This reaction serves as the major source of one-carbon groups required for the biosynthesis of purines, thymidylate, methionine, and other important biomolecules. Also exhibits THF-independent aldolase activity toward beta-hydroxyamino acids, producing glycine and aldehydes, via a retro-aldol mechanism.
  Evidence for the pathway: by sequence model

Pathway: tetrahydrofolate interconversion (one-carbon metabolism) in Corynebacterium urealyticum (strain ATCC 43042 / DSM 7109).
